EC 6.5.1.1: DNA ligase (ATP) (BRENDA) (part 1 of 9)
Reaction: ATP + (deoxyribonucleotide)n-3'-hydroxyl + 5'-phospho-(deoxyribonucleotide)m = (deoxyribonucleotide)n+m + AMP + diphosphate
Class: Ligases > Forming phosphoric-ester bonds > Ligases that form phosphoric-ester bonds (only sub-subclass identified to date)
Synonyms: Polydeoxyribonucleotide synthase (ATP), Polynucleotide ligase, Sealase, DNA repair enzyme, DNA joinase, DNA ligase, Deoxyribonucleic ligase, Deoxyribonucleate ligase, DNA-joining enzyme, Deoxyribonucleic-joining enzyme, Deoxyribonucleic acid-joining enzyme, Deoxyribonucleic repair enzyme, Deoxyribonucleic acid repair enzyme, Deoxyribonucleic joinase, Deoxyribonucleic acid joinase, Deoxyribonucleic acid ligase, DNA ligase I, DNA ligase II, DNA ligase III, DNA ligase IV homolog, Lig(Tk), Pfu DNA ligase, Polydeoxyribonucleotide synthase [ATP], PBCV-1 DNA ligase, Dnl4, ATP-dependent DNA ligase, ADL, T4 DNA ligase, DNA ligase IV, DNA ligase V, LdMNPV DNA ligase, T4 ATP ligase, ligTK, Vaccinia ligase, Mth ligase, DNA ligase D, LigD, MtuLigD, ATP-dependent ligase LigD, PaeLigD, Lig4, LIG k alpha, NHEJ DNA repair ligase, Mt-Lig, LigC, Lig K protein, XRCC1/DNA ligase III, MtuLigB, LigB, ATP-dependent ligase LigB, MtuLigC, ATP-dependent ligase LigC, LigA, PfLigI, Cdc9, AtuLigD1, AtuLigD2, Lig III, DNA ligase 4, LigIII, LigI, DNA ligase IV-XRCC4 complex, DNA ligase IV/XRCC4/XLF complex, Lig, CVLig, DNA ligase IV/XRCC4 complex, T4 lig, Lig I, LIG1, LigTh1519, XRCC4-DNA ligase IV complex, X4L4, DNA ligase 1, Lig3, ATP-dependent DNA ligase I, DNA ligase IIIalpha, Lig3alpha, DNAligI, ligase D, adenosine triphosphate-dependent ligase, ATP-dependent ligase, ligase III, ligase III-alpha, L3BRCT, DNA ligase VI, LIG6, ATP-type DNA repair ligase, drB0100, MSH-1, PfuLig, ssLig, SSO0189, PF1635, ApeLig, APE1094, MJ0171, ChVLig, Hbu DNA ligase, PabDBD, bacterial ATP-dependent DNA ligase, b-ADL, Lig E, DNA repair ligase D, Vib-Lig, ATP-dependent DNA ligase 1, ligase 1, LigC1

Protein in Homo sapiens: DNA ligase I [Lindahl 1992, Montecucco 1993, Tan 1996, Yang 1996, Barnes 1990, Yang 1992b]; studied in [Tomkinson 1997, Tsuruo 1980, Pedrali Noy 1973, Saucier 1983, Yang 1993, Johnson 1997, Gallina 1995, Ciarrocchi 1991, Chen 1995, Wang 1994, Li 1993, Yang 1992a, Mossi 1998, Mackey 1999, Tom 2001, Ranalli 2002a, Ranalli 2002b, Kysela 2003, Tomkinson 1998, Karimi-Busheri 1998, Wang 2001, Wang 2005, Goetz 2005, Petermann 2006, Marchetti 2006]; studied in [Costantini 2007, Gu 2007, Mortusewicz 2006, Kusumoto 2008, Chen 2008, Pascal 2008, Meier 2008, Cotner-Gohara 2008, Dwivedi 2008, Friesen 2008, Liang 2008, Jayaram 2008a, Riballo 2008, Jayaram 2008b, Yutin 2009, Chiang 2010, Paran 2009, Song 2009, Lopez Castel 2009, Soza 2009, Vijayakumar 2009, Wu 2009, Unal 2009, Cotner-Gohara 2010, Ruhanen 2011]; studied in [Taylor 2011, Tome 2011]; DNA ligase IV [Grawunder 1997, Robin 1996]; DNA ligase III and IV [Wei 1995]; 2-3fold increase in DNA ligase I protein levels after 1 day exposure of MiaPaCa cells to 0.000015-0.00024 mM 2',2'-difluoro-2'-deoxycytidine [Sun 2002a]; 3fold increase in DNA ligase I protein levels after exposure of MiaPa cells to 1-beta-arabinosylcytosine, DNA ligase I is also induced by aphidicolin [Sun 2002b]; LIG3 (P49916) [De 2007, Cuneo 2011]; LIG4 (P49917) [Wang 2007]; LIG1 (P18858) [Tomkinson 2006, Zhong 2008]
Natural substrates and products in Homo sapiens: ATP + (deoxyribonucleotide)n + (deoxyribonucleotide)m -> ? [Lindahl 1992, Tomkinson 1997]; ATP + (deoxyribonucleotide)n + (deoxyribonucleotide)m -> ? (DNA ligase III seals DNA strand breaks that arise during the process of meiotic recombination in germ cells and as a consequence of DNA damage in somatic cells) [Chen 1995]; ATP + (deoxyribonucleotide)n + (deoxyribonucleotide)m -> ? (DNA ligase III is active in DNA repair and recombination) [Wang 1994]; ATP + (deoxyribonucleotide)n + (deoxyribonucleotide)m -> AMP + diphosphate + (deoxyribonucleotide)m+n (essential enzyme for completing DNA replication and DNA repair by ligating Okazaki fragments and by joining single-strand breaks formed either by DNA-damaging agents or indirectly by DNA repair enzymes, respectively) [Sun 2002a]; ATP + (deoxyribonucleotide)n + (deoxyribonucleotide)m -> AMP + diphosphate + (deoxyribonucleotide)m+n (DNA ligase I might be involved in repair of DNA strand breaks prior to the resumption of DNA synthesis) [Sun 2002b]; ATP + (deoxyribonucleotide)n + (deoxyribonucleotide)m -> AMP + diphosphate + (deoxyribonucleotide)m+n (DNA ligase I is involved in several important cellular pathways such as DNA replication, DNA repair and DNA recombination, DNA elongation by polymerase delta is strongly inhibited by DNA ligase I) [Mossi 1998]; ATP + (deoxyribonucleotide)n + (deoxyribonucleotide)m -> AMP + diphosphate + (deoxyribonucleotide)m+n [Mackey 1999, Tom 2001, Ranalli 2002a, Ranalli 2002b, Tomkinson 1998, Karimi-Busheri 1998]; ATP + (deoxyribonucleotide)n + (deoxyribonucleotide)m -> AMP + diphosphate + (deoxyribonucleotide)m+n (DNA ligase IV-XRCC4 complex functions in DNA non-homologous-end joining, the main pathwy for double-strand repair in mammalian cells) [Kysela 2003]; ATP + (deoxyribonucleotide)n + (deoxyribonucleotide)m -> AMP + diphosphate + (deoxyribonucleotide)m+n (DNA ligase IV is involved in DNA-protein kinase-dependent form of non-homologous end joining) [Wang 2001]; ATP + (deoxyribonucleotide)n + (deoxyribonucleotide)m -> AMP + diphosphate + (deoxyribonucleotide)m+n (the ability of DNA ligase I to promote the recombinational repair of DNA double-strand breaks is dependent upon its interaction with proliferating cell nuclear antigen. DNA ligase I-deficiency reduces recombinational repair of DNA double-strand breaks) [Goetz 2005]; ATP + (deoxyribonucleotide)n + (deoxyribonucleotide)m -> AMP + diphosphate + (deoxyribonucleotide)n+m (interaction between DNA ligase III and DNA polymerase gamma plays an essential role in mitochondrial DNA stability) [De 2007]
Natural substrates and products in Homo sapiens: ATP + (deoxyribonucleotide)n + (deoxyribonucleotide)m -> AMP + diphosphate + (deoxyribonucleotide)n+m (ligase IV/XRCC4 is the sole DNA ligase involved in the repair of double strand breaks via the non-homologous end joining pathway. Analogous to most other DNA ligases, ligase IV/XRCC4 is fairly intolerant of nicks containing mismatched base pairs) [Wang 2007]; ATP + (deoxyribonucleotide)n + (deoxyribonucleotide)m -> AMP + diphosphate + (deoxyribonucleotide)n+m [Tomkinson 2006, Yutin 2009, Song 2009, Soza 2009]; ATP + (deoxyribonucleotide)n + (deoxyribonucleotide)m -> AMP + diphosphate + (deoxyribonucleotide)n+m (detection and characterization of a direct physical interaction between DNA ligase I, proliferating cell nuclear antigen, a DNA sliding clamp, and, more recently, an interaction between DNA ligase I and replication factor C, the sliding clamp loader) [Tomkinson 2006]; ATP + (deoxyribonucleotide)n + (deoxyribonucleotide)m -> AMP + diphosphate + (deoxyribonucleotide)n+m (mitochondrial DNA ligase IIIalpha is critical for the mitochondrial function, role of DNA ligase IIIbeta in gametogenesis) [Tomkinson 2006]; ATP + (deoxyribonucleotide)n + (deoxyribonucleotide)m -> AMP + diphosphate + (deoxyribonucleotide)n+m (damaged DNA bases are repaired by base excision repair which can proceed via two pathways: short patch and long patch base excision repair. Inhibition of long patch base excision repair is mediated by the ligation activity of Lig III. Lowering the levels of XRCC1 and Lig III in HeLa cells decreases cellular repair capacity, but substantially increases Pol beta-dependent strand displacement DNA synthesis) [Petermann 2006]; ATP + (deoxyribonucleotide)n + (deoxyribonucleotide)m -> AMP + diphosphate + (deoxyribonucleotide)n+m (DNA non-homologous end-joining is a major mechanism for repairing DNA double-stranded breaks in mammalian cells. Key components of the DNA non-homologous end-joining machinery are the Ku heterodimer and the DNA ligase IC/Xrcc4 complex. Ku interacts with DNA ligase IV via its tandem BRCT domain. This interaction is enhanced in the presence of Xrcc4 and dsDNA. Ku nedds to be in its heterodimeric form to bind DNA ligase IV. Altough the interaction between Ku and DNA ligase IV/Xrcc4 occurs in the absence of DNA-PKc, the presence of the catalytic subunit of DNA-PK kinase enhances complex formation) [Costantini 2007]; ATP + (deoxyribonucleotide)n + (deoxyribonucleotide)m -> AMP + diphosphate + (deoxyribonucleotide)n+m (XRCC4 and DNA ligase IV form a complex that is essential for the repair of all double-strand DNA breaks by the nonhomologous DNA end joining pathway in eukaryotes) [Gu 2007]
Natural substrates and products in Homo sapiens: ATP + (deoxyribonucleotide)n + (deoxyribonucleotide)m -> AMP + diphosphate + (deoxyribonucleotide)n+m (ligation of DNA is the ultimate step in DNA repair to restore genome integrity. Ligase I and III accumulate at DNA repair sites. DNA Ligase III accumulates at microirradiated sites before DNA ligase. Recruitment of DNA ligase I to sites of DNA damage depends on its interaction with PCNA) [Mortusewicz 2006]; deficient caspases activation in apoptosis-resistant cancer cells depends on DNA-ligase IV playing a crucial role in the nonhomologous end joining pathway, DNA damage left unrepaired by DNA-ligase IV may be the initiator for caspases activation by doxorubicin in cancer cells [Friesen 2008]; during adenovirus type 5 infection, ligase IV is targeted for degradation in a process that requires expression of the viral E1B 55k and E4 34k proteins while XRCC4 and XLF protein levels remain unchanged, E1B 55k/E4 34-dependent degradation of ligase IV is accompanied by the unexpected loss of DNA binding by XRCC4 [Jayaram 2008a]; dissociation of the ligase IV/XRCC4 complex occurs at an early stage in E4 34k-mediated degradation of ligase IV and indicates a role for E4 34k in dissociation of the ligase IV/XRCCC4 complex [Jayaram 2008b]
Substrates and products in Homo sapiens: ATP + (deoxyribonucleotide)n + (deoxyribonucleotide)m -> AMP + diphosphate + (deoxyribonucleotide)n+m (DNA ligase III: repairs single-strand breaks in DNA, but is unable to perform either blunt end ligation or AMP-dependent relaxation of supercoiled DNA. The enzyme can join both the oligo(dT)*poly(rA) and oligo(rA)*poly(dT) hybrid substrates) [Lindahl 1992]; ATP + (deoxyribonucleotide)n + (deoxyribonucleotide)m -> AMP + diphosphate + (deoxyribonucleotide)n+m [Tomkinson 1997, Tsuruo 1980, Saucier 1983, Yang 1993, Montecucco 1993, Gallina 1995, Tan 1996, Yang 1996, Grawunder 1997, Ciarrocchi 1991, Chen 1995, Wang 1994, Wei 1995, Li 1993, Barnes 1990, Yang 1992a, Yang 1992b, Meier 2008, Friesen 2008, Lopez Castel 2009, Vijayakumar 2009]; ATP + (deoxyribonucleotide)n + (deoxyribonucleotide)m -> AMP + diphosphate + (deoxyribonucleotide)n+m (DNA ligase can reconstitute the transforming activity of Bacillus subtilis DNA inactivated by pancreatic DNAse, unable to use a hybrid substrate where an interrupted polydeoxynucleotide is annealed to a polyribonucleotide) [Pedrali Noy 1973]; ATP + (deoxyribonucleotide)n + (deoxyribonucleotide)m -> AMP + diphosphate + (deoxyribonucleotide)n+m (DNA ligase V does not join nicked templates with high efficiency, but can join double-strand breaks with a similar efficiency to DNA ligase I) [Johnson 1997]; ATP + (deoxyribonucleotide)n + (deoxyribonucleotide)m -> AMP + diphosphate + (deoxyribonucleotide)n+m (joins single-strand breaks in a double stranded polydeoxynucleotide in an ATP-dependent reaction, can join the hybrid substrates oligo(dT)*poly(rA) and oligo(rA)*poly(dT)) [Robin 1996]; ATP + (deoxyribonucleotide)n + (deoxyribonucleotide)m -> AMP + diphosphate + (deoxyribonucleotide)m+n [Sun 2002a, Sun 2002b, Mossi 1998, Wang 2001, Chen 2008, Pascal 2008, Cotner-Gohara 2008, Zhong 2008, Liang 2008, Jayaram 2008a, Riballo 2008, Jayaram 2008b, Cuneo 2011]; ATP + (deoxyribonucleotide)n + (deoxyribonucleotide)m -> AMP + diphosphate + (deoxyribonucleotide)m+n (ligation activity of DNA ligase IV-XRCC4 complex depends upon substrate length, efficient ligation of a 445 bp substrate, little ligation of a 53 bp substrate) [Kysela 2003]; ATP + (deoxyribonucleotide)n + (deoxyribonucleotide)m -> AMP + diphosphate + (deoxyribonucleotide)m+n (ligation of oligo(dT)/poly(dA)) [Tomkinson 1998]; ATP + (deoxyribonucleotide)n + (deoxyribonucleotide)m -> AMP + diphosphate + (deoxyribonucleotide)m+n (ligation of oligo(dT)/poly(dA) and oligo(dT)/poly(rA), unable to ligate oligo(rA)/poly(dT)) [Tomkinson 1998]
Substrates and products in Homo sapiens: ATP + (deoxyribonucleotide)n + (deoxyribonucleotide)m -> AMP + diphosphate + (deoxyribonucleotide)m+n (the concerted reaction of polynucleotide kinase and DNA ligase I can efficiently repair DNA nicks possessing 3'-phosphate and 5'-hydroxyl termini) [Karimi-Busheri 1998]; ATP + (deoxyribonucleotide)n + (deoxyribonucleotide)m -> AMP + diphosphate + (deoxyribonucleotide)n+m (the majority of end joining activity in extracts of HeLa cells derives from DNA ligase III. DNA ligase III is a candidate component of backup pathways of nonhomologous end joining. DNA ligase III joins both DNA strands practically simultaneously) [Wang 2005]; ATP + (deoxyribonucleotide)n + (deoxyribonucleotide)m -> AMP + diphosphate + (deoxyribonucleotide)n+m (human XRCC4:DNA ligase IV can ligate two double-strand DNA ends that have fully incompatible short 3' overhang configurations with no potential for base pairing. At DNA ends that share 1-4 annealed base pairs, XRCC4:DNA ligase IV can ligate across gaps of 1 nt) [Gu 2007]; Werner protein physically interacts with X4L4 which stimulates Werner protein exonuclease but not its helicase activity, human RecQ helicase BLM protein which possesses only helicase activity, does not bind to X4L4, and its helicase activity is not affected by X4L4 [Kusumoto 2008]; ATP + (deoxyribonucleotide)n + (deoxyribonucleotide)m -> AMP + diphosphate + (deoxyribonucleotide)m+n (DNA ligase I ligates Okazaki fragments during lagging strand DNA replication events) [Dwivedi 2008]; the DNA binding domain of human DNA ligase I interacts with both nicked DNA and the DNA sliding clamps, proliferating cell nuclear antigen and hRad9-hRad1-hHus1 [Song 2009]; ATP + (deoxyribonucleotide)n + (deoxyribonucleotide)m -> AMP + diphosphate + (deoxyribonucleotide)m+n (synthetic 28-mer oligonucleotide duplex that contains a nick with a 3'-hydroxyl and a 5'-phosphate, more than 95% of the nicked DNA is ligated within 2 s) [Taylor 2011]; LIG1 catalyzes the ligation of single-strand breaks to complete DNA replication and repair. The energy of ATP is used to form a new phosphodiester bond in DNA via a reaction mechanism that involves three distinct chemical steps: enzyme adenylylation, adenylyl transfer to DNA, and nick sealing [Taylor 2011]; for efficient ligation, ligase III-alpha is constitutively bound to the scaffolding protein XRCC1 through interactions between the C-terminal BRCT domains of each protein [Cuneo 2011]
Cofactors in Homo sapiens: ATP [Kusumoto 2008, Chen 2008, Pascal 2008, Meier 2008, Cotner-Gohara 2008, Zhong 2008, Dwivedi 2008, Friesen 2008, Liang 2008, Jayaram 2008a, Riballo 2008, Jayaram 2008b, Yutin 2009, Chiang 2010, Paran 2009, Song 2009, Lopez Castel 2009, Soza 2009, Vijayakumar 2009, Wu 2009, Unal 2009, Cuneo 2011]; AMP [Cotner-Gohara 2010]; ATP (the efficiency of ligation falls from near 100% under optimal conditions with 1 mM Mg2+ and 10 mM ATP to 60% with 1 mM Mg2+ and 2 mM ATP) [Taylor 2011]
Metals and ions in Homo sapiens: Mg2+ (required) [Lindahl 1992, Pedrali Noy 1973]; K+ (3fold stimulation at 70 mM KCl, 4fold stimulation at 150 mM KCl) [Tsuruo 1980]; Na+ (KCl is required for optimal activity, 3fold stimulation at 30 mM NaCl, 4fold stimulation at 150 mM NaCl) [Tsuruo 1980]; Mg2+ (Mn2+ and Ca2+ cannot replace Mg2+ in activation) [Pedrali Noy 1973]; Mn2+ (Mn2+ cannot replace Mg2+ in activation) [Pedrali Noy 1973]; Mg2+ (required for activity) [Wang 2001]; Na+ (in 80 mM NaCl LigIII binds non-specifically to DNA, showing equal affinity for nicked and intact DNA, in 250 mM NaCl LigIII binds specifically to nicked DNA does not bind measurably to duplex DNA) [Cotner-Gohara 2008]; Zn2+ (the enzyme contains a PARP-like zinc finger) [Cotner-Gohara 2010]; Mg2+ (LIG1 requires multiple Mg2+ ions for catalysis) [Taylor 2011]
Activators (+) in Homo sapiens: dithiothreitol (required for optimal activity) [Tsuruo 1980]; XRCC4 (stimulates DNA ligase activity primarily through direct structure interaction with DNA ligase) [Grawunder 1997]; proliferating cell nuclear antigen (5fold activation, proliferating cell nuclear antigen improves binding of DNA ligase I to ligation site and is responsible for the stable association of DNA ligase I to nicked duplex DNA) [Tom 2001]; replication protein A (approx. 15fold stimulation of DNA ligase I) [Ranalli 2002a]; apurine/apyrimidinic endonuclease I (stimulation of DNA ligase activity, inhibition if the DNA ligase I substrate has a tetrahydrofuran residue on the 5'-downstream primer of a nick, simulating a reduced abasic site) [Ranalli 2002b]; proliferating cell nuclear antigen [Ranalli 2002b]; replication protein [Ranalli 2002b]; XLF-Cernunnos (a component of the DNA ligase IV-XRCC4 complex, which functions during DNA non-homologous end joining and stimulates ligase IV re-adenylation following ligation) [Riballo 2008]; LigI activity is strongly linked to proliferating cell nuclear antigen, the interaction between both factors is essential for the recruitment of LigI to replication foci and sites of DNA damage, replication efficiency is reduced on CTG/CAG templates with a defective LigI [Lopez Castel 2009]
Inhibitors (-) in Homo sapiens: actinomycin [Tsuruo 1980]; Ca2+ (CaCl2 inhibits Mg2+-catalyzed reaction) [Tsuruo 1980]; diphosphate [Tsuruo 1980]; Ethidium bromide [Tsuruo 1980, Robin 1996]; Mn2+ (MnCl2 inhibits Mg2+-catalyzed reaction) [Tsuruo 1980]; Protein inhibitor (inhibitor protein purified from human cells, MW 55000-75000, forms a reversible complex with DNA ligase I, but has no effect on DNA ligase II. The inhibitor may play a regulatory role for DNA replication and repair) [Yang 1993]; Anthracycline derivatives (inhibit human DNA ligase I and rat DNA ligase I and III in the poly[d(A-T)] joining assay) [Montecucco 1993]; Distamycin (and derivatives, inhibit human DNA ligase I and rat DNA ligase I and III in the poly[d(A-T)] joining assay) [Montecucco 1993]; aleuritolic acid [Tan 1996, Dwivedi 2008]; chelerythrine chloride [Tan 1996]; Fagaronine chloride [Tan 1996]; Fulvoplumierin [Tan 1996, Dwivedi 2008]; morin [Tan 1996, Dwivedi 2008]; myricetin [Tan 1996, Dwivedi 2008]; Nitidine chloride [Tan 1996]; oleanolic acid [Tan 1996, Dwivedi 2008]; Protolichesterinic acid [Tan 1996, Dwivedi 2008]; Sanguinarine nitrate [Tan 1996]; Swertifrancheside [Tan 1996]; ursolic acid [Tan 1996, Dwivedi 2008]; CdCl2 (0.04 mM, complete inhibition) [Yang 1996]; ZnCl2 (0.8 mM, complete inhibition) [Yang 1996]; Anthracycline derivatives (the inhibitors possessing a 3'-amino-4'-deoxy-sugar carrying no other modifications exhibit the most potent inhibition) [Ciarrocchi 1991]; 9-beta-D-Arabinofuranosyl-2-fluoroadenine triphosphate (0.08 mM, 90% inhibition) [Yang 1992b]; Protein inhibitor (specific inhibitor for DNA ligase I , this protein inhibitor may play a specific role in regulating DNA ligation during replication, repair, or recombination) [Yang 1992b]; apurine/apyrimidinic endonuclease I (inhibition if the DNA ligase I substrate has a tetrahydrofuran residue on the 5'-downstream primer of a nick, simulating a reduced abasic site) [Ranalli 2002b]; 2-[(3,5-dibromo-4-methylphenyl)amino]-N'-[(1E)-(2-hydroxy-5-nitrophenyl)methylidene]acetohydrazide [Chen 2008]; 4-chloro-5-[(2E)-2-[(4-hydroxy-3-nitrophenyl)methylidene]hydrazino]pyridazin-3(2H)-one [Chen 2008]; 6-amino-5-[[(1E)-phenylmethylidene]amino]-2-sulfanylpyrimidin-4-ol [Chen 2008]; not inhibited by 2,4-diamino-7-dimethylamino-pyrimido[4,5-d]pyrimidine, trimethoprim, and methotrexate [Meier 2008]; (2-hydroxyphenyl)(4-hydroxyphenyl)methanone (50.7% inhibition at 0.1 mM) [Zhong 2008]; 2,3-dioxo-2,3-dihydro-1H-indole-7-carboxylic acid (59.3% inhibition at 0.1 mM) [Zhong 2008]

References:
[Lindahl 1992] Lindahl, T.; Barnes, D.E. Mammalian DNA ligases (1992), Annu. Rev. Biochem., 61, 251-281.
[Tomkinson 1997] Tomkinson, A.E.; Levin, D.S. Mammalian DNA ligases (1997), BioEssays, 19, 893-901.
[Tsuruo 1980] Tsuruo, T.; Arens, M.; Padmanabhan, R.; Green, M. Purification and properties of a DNA ligase from a soluble DNA replication complex (1980), Biochim. Biophys. Acta, 606, 202-213.
[Pedrali Noy 1973] Pedrali Noy, G.C.F.; Spadari, S; Ciarrocchi, G.; Pedrini, A.M.; Falaschi, A. Two forms of the DNA ligase of human cells (1973), Eur. J. Biochem., 39, 343-351.
[Saucier 1983] Saucier, J.M.; Laval, F. DNA ligase activity in crude extracts of fibroblasts and lymphocytes (1983), Biochem. Biophys. Res. Commun., 116, 657-662.
[Yang 1993] Yang, S.; Becker, F.F.; Chan, J.Y.H. Biochemical characterization of a protein inhibitor for DNA ligase I from human cells (1993), Biochem. Biophys. Res. Commun., 191, 1004-1013.
[Johnson 1997] Johnson, A.P.; Fairman, M.P. The identification and purification of a novel mammalian DNA ligase (1997), Mutat. Res., 383, 205-212.
[Montecucco 1993] Montecucco, A.; Lestingi, M.; Rossignol, J.M.; Elder, R.H.; Ciarrocchi, G. Lack of discrimination between DNA ligase I and III by two classes of inhibitors, anthracyclines and distamycin (1993), Biochem. Pharmacol., 45, 1536-1539.
[Gallina 1995] Gallina, A.; Rossi, F.; Milanesi, G.; Rossi, R.; Montecucco, A.; Ciarrocchi, G. Characterization of human DNA ligase I expressed in a baculovirus-insect cell system (1995), Biochem. J., 312, 593-597.
[Tan 1996] Tan, G.T.; Lee, S.; Lee, I.S.; Chen, J.; Leitner, P.; Besterman, J.; Kinghorn, A.D.; Pezzuto, J.M. Natural-product inhibitors of human DNA ligase I (1996), Biochem. J., 314, 993-1000.
[Yang 1996] Yang, S.W.; Becker, F.F.; Chan, J.Y.H. Inhibition of human DNA ligase I activity by zinc and cadmium and the fidelity of ligation (1996), Environ. Mol. Mutagen., 28, 19-25.
[Grawunder 1997] Grawunder, U.; Wilm, M.; Wu, X.; Kuleza, P.; Wilson, T.E.; Mann, M.; Lieber, M.R. Activity of DNA ligase IV stimulated by complex formation with XRCC4 protein in mammalian cells (1997), Nature, 388, 492-495.
[Robin 1996] Robin, P.; Lindahl, T. DNA ligase IV from HeLa cell nuclei (1996), J. Biol. Chem., 271, 24257-24261.
[Ciarrocchi 1991] Ciarrocchi, G.; Lestingi, M.; Fontana, M.; Spadari, S.; Montecuccho, A. Correlation between anthracycline structure and human DNA ligase inhibition (1991), Biochem. J., 279, 141-146.
[Chen 1995] Chen, J.; Tomkinson, A.E.; Ramos, W.; Mackey, Z.B.; Danehower, S.; Walter, C.A.; Schultz, R.A.; Besterman, J.M.; Husain, I. Mammalian DNA ligase III: molecular cloning, chromosomal localization, and expression in spermatocytes undergoing meiotic recombination (1995), Mol. Cell. Biol., 15, 5412-5422.
[Wang 1994] Wang, Y.C.; Burkhart, W.A.; Mackey, Z.B.; Moyer, M.B.; Ramos, W.; Husain, I.; Chen, J.; Besterman, J.M.; Tomkinson, A.E. Mammalian DNA ligase II is highly homologous with vaccinia DNA ligase. Identification of the DNA ligase II active site for enzyme-adenylate formation (1994), J. Biol. Chem., 269, 31923-31928.
[Wei 1995] Wei, Y.F.; Robins, P.; Carter, K.; Caldecott, K.; Pappin, D.J.; Yu, G.L.; Wang, R.P.; Shell, B.K.; Nash, R.A.; Schar, P. Molecular cloning and expression of human cDNAs encoding a novel DNA ligase IV and DNA ligase III, an enzyme active in DNA repair and recombination (1995), Mol. Cell. Biol., 15, 3206-3216.
[Li 1993] Li, C.; Cao, L.G.; Wang, Y.L.; Baril, E.F. Further purification and characterization of a multienzyme complex for DNA synthesis in human cells (1993), J. Cell. Biochem., 53, 405-419.
[Barnes 1990] Barnes, D.E.; Johnston, L.H.; Kodama, K.; Tomkinson, A.E.; Lasko, D.D.; Lindahl, T. Human DNA ligase I cDNA: cloning and functional expression in Saccharomyces cerevisiae (1990), Proc. Natl. Acad. Sci. USA, 87, 6679-6683.
[Yang 1992a] Yang, S.W.; Becker, F.F.; Chan, J.Y. Identification of a specific inhibitor for DNA ligase I in human cells (1992), Proc. Natl. Acad. Sci. USA, 89, 2227-2231.
[Yang 1992b] Yang, S.W.; Huang, P.; Plunkett, W.; Becker, F.F.; Chan, J.Y. Dual mode of inhibition of purified DNA ligase I from human cells by 9-beta-D-arabinofuranosyl-2-fluoroadenine triphosphate (1992), J. Biol. Chem., 267, 2345-2349.
[Sun 2002a] Sun, D.; Urrabaz, R.; Kelly, S.; Nguyen, M.; Weitman, S. Enhancement of DNA ligase I level by gemcitabine in human cancer cells (2002), Clin. Cancer Res., 8, 1189-1195.
[Sun 2002b] Sun, D.; Urrabaz, R.; Buzello, C.; Nguyen, M. Induction of DNA ligase I by 1-beta-D-arabinosylcytosine and aphidicolin in MiaPaCa human pancreatic cancer cells (2002), Exp. Cell Res., 280, 90-96.
[Mossi 1998] Mossi, R.; Ferrari, E.; Hubscher, U. DNA ligase I selectively affects DNA synthesis by DNA polymerases delta and epsilon suggesting differential functions in DNA replication and repair (1998), J. Biol. Chem., 273, 14322-14330.
[Mackey 1999] Mackey, Z.B.; Niedergang, C.; Murcia, J.M.D.; Leppard, J.; Au, K.; Chen, J.; De Murcia, G.; Tomkinson, A.E. DNA ligase III is recruited to DNA strand breaks by a zinc finger motif homologous to that of poly(ADP-ribose) polymerase. Identification of two functionally distinct DNA binding regions within DNA ligase III (1999), J. Biol. Chem., 274, 21679-21687.
[Tom 2001] Tom, S.; Henricksen, L.A.; Park, M.S.; Bambara, R.A. DNA ligase I and proliferating cell nuclear antigen form a functional complex (2001), J. Biol. Chem., 276, 24817-24825.
[Ranalli 2002a] Ranalli, T.A.; DeMott, M.S.; Bambara, R.A. Mechanism underlying replication protein A stimulation of DNA ligase I (2002), J. Biol. Chem., 277, 1719-1727.
[Ranalli 2002b] Ranalli, T.A.; Tom, S.; Bambara, R.A. AP endonuclease 1 coordinates flap endonuclease 1 and DNA ligase I activity in long patch base excision repair (2002), J. Biol. Chem., 277, 41715-41724.
[Kysela 2003] Kysela, B.; Doherty, A.J.; Chovanec, M.; Stiff, T.; Ameer-Beg, S.M.; Vojnovic, B.; Girard, P.M.; Jeggo, P.A. Ku stimulation of DNA ligase IV-dependent ligation requires inward movement along the DNA molecule (2003), J. Biol. Chem., 278, 22466-22474.
[Tomkinson 1998] Tomkinson, A.E.; Mackey, Z.B. Structure and function of mammalian DNA ligases (1998), Mutat. Res., 407, 1-9.
[Karimi-Busheri 1998] Karimi-Busheri, F.; Lee, J.; Tomikson, A.E.; Weinfeld, M. Repair of DNA strand gaps and nicks containing 3'-phosphate and 5'-hydroxyl termini by purified mammalian enzymes (1998), Nucleic Acids Res., 26, 4395-4400.
[Wang 2001] Wang, H.; Zeng, Z.C.; Perrault, A.R.; Cheng, X.; Qin, W.; Iliakis, G. Genetic evidence for the involvement of DNA ligase IV in the DNA-PK-dependent pathway of non-homologous end joining in mammalian cells (2001), Nucleic Acids Res., 29, 1653-1660.
[Wang 2005] Wang, H.; Rosidi, B.; Perrault, R.; Wang, M.; Zhang, L.; Windhofer, F.; Iliakis, G. DNA ligase III as a candidate component of backup pathways of nonhomologous end joining (2005), Cancer Res., 65, 4020-4030.
[Goetz 2005] Goetz, J.D.; Motycka, T.A.; Han, M.; Jasin, M.; Tomkinson, A.E. Reduced repair of DNA double-strand breaks by homologous recombination in a DNA ligase I-deficient human cell line (2005), DNA Repair, 4, 649-654.
[De 2007] De, A.; Campbell, C. A novel interaction between DNA ligase III and DNA polymerase gamma plays an essential role in mitochondrial DNA stability (2007), Biochem. J., 402, 175-186.
[Wang 2007] Wang, Y.; Lamarche, B.J.; Tsai, M.D. Human DNA ligase IV and the ligase IV/XRCC4 complex: analysis of nick ligation fidelity (2007), Biochemistry, 46, 4962-4976.
[Tomkinson 2006] Tomkinson, A.E.; Vijayakumar, S.; Pascal, J.M.; Ellenberger, T. DNA ligases: Structure, reaction mechanism, and function (2006), Chem. Rev., 106, 687-699.
[Petermann 2006] Petermann, E.; Keil, C.; Oei, S.L. Roles of DNA ligase III and XRCC1 in regulating the switch between short patch and long patch BER (2006), DNA Repair, 5, 544-555.
[Marchetti 2006] Marchetti, C.; Walker, S.A.; Odreman, F.; Vindigni, A.; Doherty, A.J.; Jeggo, P. Identification of a novel motif in DNA ligases exemplified by DNA ligase IV (2006), DNA Repair, 5, 788-798.
[Costantini 2007] Costantini, S.; Woodbine, L.; Andreoli, L.; Jeggo, P.A.; Vindigni, A. Interaction of the Ku heterodimer with the DNA ligase IV/Xrcc4 complex and its regulation by DNA-PK (2007), DNA Repair, 6, 712-722.
[Gu 2007] Gu, J.; Lu, H.; Tippin, B.; Shimazaki, N.; Goodman, M.F.; Lieber, M.R. XRCC4:DNA ligase IV can ligate incompatible DNA ends and can ligate across gaps (2007), EMBO J., 26, 1010-1023.
[Mortusewicz 2006] Mortusewicz, O.; Rothbauer, U.; Cardoso, M.C.; Leonhardt, H. Differential recruitment of DNA ligase I and III to DNA repair sites (2006), Nucleic Acids Res., 34, 3523-3532.
[Kusumoto 2008] Kusumoto, R.; Dawut, L.; Marchetti, C.; Wan Lee, J.; Vindigni, A.; Ramsden, D.; Bohr, V.A. Werner protein cooperates with the XRCC4-DNA ligase IV complex in end-processing (2008), Biochemistry, 47, 7548-7556.
[Chen 2008] Chen, X.; Zhong, S.; Zhu, X.; Dziegielewska, B.; Ellenberger, T.; Wilson, G.M.; MacKerell, A.D.; Tomkinson, A.E. Rational design of human DNA ligase inhibitors that target cellular DNA replication and repair (2008), Cancer Res., 68, 3169-3177.
[Pascal 2008] Pascal, J.M. DNA and RNA ligases: structural variations and shared mechanisms (2008), Curr. Opin. Struct. Biol., 18, 96-105.
[Meier 2008] Meier, T.I.; Yan, D.; Peery, R.B.; McAllister, K.A.; Zook, C.; Peng, S.B.; Zhao, G. Identification and characterization of an inhibitor specific to bacterial NAD+-dependent DNA ligases (2008), FEBS J., 275, 5258-5271.
[Cotner-Gohara 2008] Cotner-Gohara, E.; Kim, I.K.; Tomkinson, A.E.; Ellenberger, T. Two DNA-binding and nick recognition modules in human DNA ligase III (2008), J. Biol. Chem., 283, 10764-10772.
[Zhong 2008] Zhong, S.; Chen, X.; Zhu, X.; Dziegielewska, B.; Bachman, K.E.; Ellenberger, T.; Ballin, J.D.; Wilson, G.M.; Tomkinson, A.E.; MacKerell, A.D. Identification and validation of human DNA ligase inhibitors using computer-aided drug design (2008), J. Med. Chem., 51, 4553-4562.
[Dwivedi 2008] Dwivedi, N.; Dube, D.; Pandey, J.; Singh, B.; Kukshal, V.; Ramachandran, R.; Tripathi, R.P. NAD+-dependent DNA ligase: a novel target waiting for the right inhibitor (2008), Med. Res. Rev., 28, 545-568.
[Friesen 2008] Friesen, C.; Uhl, M.; Pannicke, U.; Schwarz, K.; Miltner, E.; Debatin, K.M. DNA-ligase IV and DNA-protein kinase play a critical role in deficient caspases activation in apoptosis-resistant cancer cells by using doxorubicin (2008), Mol. Biol. Cell, 19, 3283-3289.
[Liang 2008] Liang, L.; Deng, L.; Nguyen, S.C.; Zhao, X.; Maulion, C.D.; Shao, C.; Tischfield, J.A. Human DNA ligases I and III, but not ligase IV, are required for microhomology-mediated end joining of DNA double-strand breaks (2008), Nucleic Acids Res., 36, 3297-3310.
[Jayaram 2008a] Jayaram, S.; Ketner, G.; Adachi, N.; Hanakahi, L.A. Loss of DNA ligase IV prevents recognition of DNA by double-strand break repair proteins XRCC4 and XLF (2008), Nucleic Acids Res., 36, 5773-5786.
[Riballo 2008] Riballo, E.; Woodbine, L.; Stiff, T.; Walker, S.A.; Goodarzi, A.A.; Jeggo, P.A. XLF-Cernunnos promotes DNA ligase IV-XRCC4 re-adenylation following ligation (2008), Nucleic Acids Res., 37, 482-492.
[Jayaram 2008b] Jayaram, S.; Gilson, T.; Ehrlich, E.S.; Yu, X.F.; Ketner, G.; Hanakahi, L. E1B 55k-independent dissociation of the DNA ligase IV/XRCC4 complex by E4 34k during adenovirus infection (2008), Virology, 382, 163-170.
[Yutin 2009] Yutin, N.; Koonin, E.V. Evolution of DNA ligases of nucleo-cytoplasmic large DNA viruses of eukaryotes: a case of hidden complexity (2009), Biol. Direct, 4, 51.
[Chiang 2010] Chiang, S.C.; Carroll, J.; El-Khamisy, S.F. TDP1 serine 81 promotes interaction with DNA ligase IIIalpha and facilitates cell survival following DNA damage (2010), Cell Cycle, 9, 588-595.
[Paran 2009] Paran, N.; De Silva, F.S.; Senkevich, T.G.; Moss, B. Cellular DNA ligase I is recruited to cytoplasmic vaccinia virus factories and masks the role of the vaccinia ligase in viral DNA replication (2009), Cell Host Microbe, 6, 563-569.
[Song 2009] Song, W.; Pascal, J.M.; Ellenberger, T.; Tomkinson, A.E. The DNA binding domain of human DNA ligase I interacts with both nicked DNA and the DNA sliding clamps, PCNA and hRad9-hRad1-hHus1 (2009), DNA Repair, 8, 912-919.
[Lopez Castel 2009] Lopez Castel, A.; Tomkinson, A.E.; Pearson, C.E. CTG/CAG repeat instability is modulated by the levels of human DNA ligase I and its interaction with proliferating cell nuclear antigen: a distinction between replication and slipped-DNA repair (2009), J. Biol. Chem., 284, 26631-26645.
[Soza 2009] Soza, S.; Leva, V.; Vago, R.; Ferrari, G.; Mazzini, G.; Biamonti, G.; Montecucco, A. DNA ligase I deficiency leads to replication-dependent DNA damage and impacts cell morphology without blocking cell cycle progression (2009), Mol. Cell. Biol., 29, 2032-2041.
[Vijayakumar 2009] Vijayakumar, S.; Dziegielewska, B.; Levin, D.S.; Song, W.; Yin, J.; Yang, A.; Matsumoto, Y.; Bermudez, V.P.; Hurwitz, J.; Tomkinson, A.E. Phosphorylation of human DNA ligase I regulates its interaction with replication factor C and its participation in DNA replication and DNA repair (2009), Mol. Cell. Biol., 29, 2042-2052.
[Wu 2009] Wu, P.Y.; Frit, P.; Meesala, S.; Dauvillier, S.; Modesti, M.; Andres, S.N.; Huang, Y.; Sekiguchi, J.; Calsou, P.; Salles, B.; Junop, M.S. Structural and functional interaction between the human DNA repair proteins DNA ligase IV and XRCC4 (2009), Mol. Cell. Biol., 29, 3163-3172.
[Unal 2009] Unal, S.; Cerosaletti, K.; Uckan-Cetinkaya, D.; Cetin, M.; Gumruk, F. A novel mutation in a family with DNA ligase IV deficiency syndrome (2009), Pediatr. Blood Cancer, 53, 482-484.
[Cotner-Gohara 2010] Cotner-Gohara, E.; Kim, I.K.; Hammel, M.; Tainer, J.A.; Tomkinson, A.E.; Ellenberger, T. Human DNA ligase III recognizes DNA ends bydynamic switching between two DNA-bound states (2010), Biochemistry, 49, 6165-6176.
[Ruhanen 2011] Ruhanen, H.; Ushakov, K.; Yasukawa, T. Involvement of DNA ligase III and ribonuclease H1 in mitochondrial DNA replication in cultured human cells (2011), Biochim. Biophys. Acta, 1813, 2000-2007.
[Taylor 2011] Taylor, M.R.; Conrad, J.A.; Wahl, D.; OBrien, P.J. Kinetic mechanism of human DNA ligase I reveals magnesium-dependent changes in the rate-limiting step that compromise ligation efficiency (2011), J. Biol. Chem., 286, 23054-23062.
[Cuneo 2011] Cuneo, M.J.; Gabel, S.A.; Krahn, J.M.; Ricker, M.A.; London, R.E. The structural basis for partitioning of the XRCC1/DNA ligase III-alpha BRCT-mediated dimer complexes (2011), Nucleic Acids Res., 39, 7816-7827.
[Tome 2011] Tome, S.; Panigrahi, G.B.; Lopez Castel, A.; Foiry, L.; Melton, D.W.; Gourdon, G.; Pearson, C.E. Maternal germline-specific effect of DNA ligase I on CTG/CAG instability (2011), Hum. Mol. Genet., 20, 2131-2143.